MNXR203310: reaction in the MetaNetX namespace

Reaction: acetyl-CoA + sphingofungin B = CoA + sphingofungin C
Mass and charge balanced.
Compounds:
- acetyl-CoA (MNXM1104266; chebi:57288), C23H34N7O17P3S, charge -4, SMILES CC(=O)SCCNC(=O)CCNC(=O)[C@H](O)C(C)(C)COP(=O)([O-])OP(=O)([O-])OC[C@H]1O[C@@H](N2C=NC3=C2N=CN=C3N)[C@H](O)[C@@H]1OP(=O)([O-])[O-]
- sphingofungin B (MNXM82558; chebi:231807), C20H39NO6, charge 0, SMILES CCCCCC[C@@H](O)CCCCCC/C=C/[C@H](O)[C@@H](O)[C@H](O)[C@H]([NH3+])C(=O)[O-]
- CoA (MNXM727276; chebi:57287), C21H32N7O16P3S, charge -4, SMILES CC(C)(COP(=O)([O-])OP(=O)([O-])OC[C@H]1O[C@@H](N2C=NC3=C2N=CN=C3N)[C@H](O)[C@@H]1OP(=O)([O-])[O-])[C@@H](O)C(=O)NCCC(=O)NCCS
- sphingofungin C (MNXM82559; chebi:231808), C22H41NO7, charge 0, SMILES CCCCCC[C@@H](O)CCCCCC/C=C/[C@H](OC(C)=O)[C@@H](O)[C@H](O)[C@H]([NH3+])C(=O)[O-]
EC numbers: 2.3.1

The same reaction in each source database:
- MetaCyc RXN-24022: acetyl-CoA + sphingofungin B => sphingofungin C + coenzyme A
- Rhea 81171: sphingofungin B + acetyl-CoA = sphingofungin C + CoA
